IFT25 (heat shock protein family B (small), member 11)
Signalling relations curated in SPIKE. Organism: Homo sapiens.

Interacts with: IFT27 (IP) [PMID 16189514]; VHL (Y2H) [PMID 17145710]